Caption: The microbial metabolic pathway of NADH-consuming compound production. One arrow indicates one step of reaction. The butyrate is NADH-balanced and generally produced more than butanol. The NADH reduction (inset) by electricity increases the flux of electron for butanol formation, more NADH-consuming pathway. Fe ox oxidized form of ferredoxin, Fe red reduced form of ferredoxin
Paper: Extracellular electron transfer from cathode to microbes: application for biofuel production. Okkyoung Choi, et al. Biotechnol Biofuels. 2016;9:11. PMC4717640, F4
Pathway figure: The microbial metabolic pathway of NADH-consuming compound production
